Organism: Homo sapiens

Regulation collected from pathway and interaction resources:
- AR (Androgen receptor) regulates transcription of [this gene product] [HTRIdb; PMID 20610535]

Intercellular roles and location: cell surface, plasma membrane, receptor, transmembrane, transporter

Target: SLCO5A1
Identifier: Q9H2Y9
Protein name: Solute carrier organic anion transporter family member 5A1